Glycolysis in Drosophila simulans (Fruit fly)

Class: Carbohydrate degradation

Sub-pathway: D-glyceraldehyde 3-phosphate and glycerone phosphate from D-glucose
Step 2 of 4: Glucose-6-phosphate isomerase, gene Pgi, UniProt P52030, EC 5.3.1.9
  alpha-D-glucose 6-phosphate = beta-D-fructose 6-phosphate [RHEA:11816]
  Location: Cytoplasm

Sub-pathway: D-glyceraldehyde 3-phosphate from glycerone phosphate
Step 1 of 1: Triosephosphate isomerase, gene Tpi, UniProt Q7JNS1, EC 5.3.1.1
  D-glyceraldehyde 3-phosphate = dihydroxyacetone phosphate [RHEA:18585]
